Organism: Homo sapiens
Source: DisGeNet, disease

Members (49):
ADM, AKT1, ALB, AQP1, AVP, BDKRB1, BDKRB2, CACNA2D1, CNR1, COMT, CRH, CSF2, CSF3, DISC1, DRD2, EDN1, GCH1, GRIN1, HCRT, HGF, HOXD1, HRH1, HTR1A, HTR3B, HTR7, IFNA2, IL1RN, IL2, KNG1, NPPA, NPPB, NPR1, NRG1, NTSR1, OPRK1, OXT, PDYN, PENK, PLCB1, PNOC, POMC, PROKR1, SLC9A1, TAC1, TNF, TRH, TRPA1, TRPV1, VIP

Category: Pain, Crushing